A compound

[Properties]
  Formula: C16H23NO2
  Exact mass: 261.1729
  Mol weight: 261.36

The compound described above: Inundatine
KEGG compound C09867

[Cross-references]
  CAS: 34415-56-0
  PubChem: 12053
  ChEBI: 5945
  KNApSAcK: C00001940
  NIKKAJI: J2.771.253C
